MNXR169677: reaction in the MetaNetX namespace

Reaction: acetyl-CoA + dopamine = N-acetyldopamine + H(+) + CoA
Mass and charge balanced.

The same reaction in each source database:
- Rhea 51388: dopamine + acetyl-CoA = N-acetyldopamine + CoA + H(+)
